MNXR103238: PSD HP

Reaction: CO2 + Phosphatidylethanolamine Hp specific = Phosphatidylserine Hp specific
Not balanced or not checked.
Compounds:
- CO2 (MNXM13; chebi:16526), CO2, charge 0, SMILES O=C=O
- Phosphatidylethanolamine Hp specific (MNXM7648; biggM:pe_HP)
- Phosphatidylserine Hp specific (MNXM7667; biggM:ps_HP)
EC numbers: 4.1.1.65 (phosphatidylserine decarboxylase)

The same reaction in each source database:
- BiGG PSD_HP (PSD HP): CO2 CO2 + Phosphatidylethanolamine Hp specific = H+ + Phosphatidylserine Hp specific
- ModelSEED rxn10907 (PSD_HP; PhosphatidylserinedecarboxylaseHpspecific): H+ + PhosphatidylserineHpspecific = CO2 + PhosphatidylethanolamineHpspecific
